FRT1 FRT2 involved in posttranslational translocation
GO-CAM causal activity model. Organism: Saccharomyces cerevisiae S288C.

Activities:
1. activity of FRT1 [physical interaction: PMID 21097665]
   is causally upstream of or within post-translational protein targeting to membrane, translocation [physical interaction: PMID 21097665]
2. activity of FRT2 [physical interaction: PMID 21097665]
   is causally upstream of or within post-translational protein targeting to membrane, translocation [physical interaction: PMID 21097665]

Gene products: FRT1, FRT2